MNXR191974: RXN0-1683.ce.maizeexp.ALPHA-MALTOSE_ALPHA-MALTOSE

Reaction: alpha-maltose [side 1] = alpha-maltose [side 2]
Mass and charge balanced. Transport between compartments.
Compounds:
- alpha-maltose (MNXM1106002; chebi:18167), C12H22O11, charge 0, SMILES OC[C@H]1O[C@H](O[C@H]2[C@H](O)[C@@H](O)[C@@H](O)O[C@@H]2CO)[C@H](O)[C@@H](O)[C@@H]1O

The same reaction in each source database:
- ModelSEED rxn28571 (RXN0-1683.ce.maizeexp.ALPHA-MALTOSE_ALPHA-MALTOSE; maltose transmembrane transporter activity, starch catabolic processinner membrane): alpha-Maltose [outside] = alpha-Maltose [inside]
- ModelSEED rxn31172 (maltose transmembrane transporter activity, starch catabolic process, chloroplast inner membrane; R_TCP16; maltose transmembrane transporter activity, starch catabolic processinner membrane): alpha-Maltose [outside] = alpha-Maltose [inside]
